Caption: Proposed reaction mechanism of CarA and the C-glycoside metabolic pathway in soil and intestinal bacteria. (A) In C-glycoside metabolism, the C-glycoside is oxidized by an FAD-dependent enzyme (CarA) in soil bacteria or NAD-dependent enzyme (DgpA) in intestinal bacteria followed by a C–C bond-cleavage reaction through β-elimination. (B) CarA catalyzes FAD-dependent glycoside 3′ oxidation. 1, carminic acid; 2, 3′-keto carminic acid (compound X1). The numbering of the amino acid residue in this figure is that for CarA.
Paper: FAD-dependent C-glycoside–metabolizing enzymes in microorganisms: Screening, characterization, and crystal structure analysis. Takuto Kumano, et al. Proc Natl Acad Sci U S A. 2021 Oct 5;118(40):e2106580118. PMC8501837, F5
Pathway figure: FAD-dependent C-glycoside–metabolizing enzymes in microorganisms: Screening, characterization, and crystal structure analysis
